4-hydroxymandelate oxidase
KEGG ortholog K16422
Symbol: hmo, nocN
EC: 1.1.3.46

Reactions catalysed:
* (S)-4-Hydroxymandelate + Oxygen <=> 4-Hydroxyphenylglyoxylate + Hydrogen peroxide (R06633)

Pathways:
* Monobactam biosynthesis (map00261)
* Biosynthesis of vancomycin group antibiotics (map01055)
* Metabolic pathways (map01100)
* Biosynthesis of secondary metabolites (map01110)

Functional classification:
* KEGG Orthology (KO) > Brite Hierarchies > Protein families: metabolism > Polyketide biosynthesis proteins
* Enzymes > 1. Oxidoreductases > 1.1  Acting on the CH-OH group of donors > 1.1.3  With oxygen as acceptor > 1.1.3.46  4-hydroxymandelate oxidase
* Polyketide biosynthesis proteins > Nonribosomal peptide tailoring proteins > Others

References:
* Hubbard BK et al. Biosynthesis of L-p-hydroxyphenylglycine, a non-proteinogenic amino acid constituent of peptide antibiotics. Chem Biol 7:931-42 (2000) doi:10.1016/S1074-5521(00)00043-0
* Hojati Z et al. Structure, biosynthetic origin, and engineered biosynthesis of calcium-dependent antibiotics from Streptomyces coelicolor. Chem Biol 9:1175-87 (2002) doi:10.1016/S1074-5521(02)00252-1
* Gunsior M et al. The biosynthetic gene cluster for a monocyclic beta-lactam antibiotic, nocardicin A. Chem Biol 11:927-38 (2004) doi:10.1016/j.chembiol.2004.04.012
